DNA repair endonuclease XPF (gene ERCC4, UniProt Q92889, HMDBP08835, locus 16p13.12); also called DNA excision repair protein ERCC-4, DNA repair protein complementing XP-F cells, Xeroderma pigmentosum group F-complementing protein

Organism: Homo sapiens
EC: 3.1.-.-
Location: Nucleus (Probable)
General function: Involved in DNA binding
Specific function: Structure-specific DNA repair endonuclease responsible for the 5-prime incision during DNA repair. Involved in homologous recombination that assists in removing interstrand cross-link
Domains: ERCC4 (PF02732)

Pathways:
Nucleotide Excision Repair (SMP00478)

Associated metabolites:
Magnesium

Gene Ontology:
Function: hydrolase activity, acting on ester bonds; binding; catalytic activity; hydrolase activity; protein binding; nucleic acid binding; dna binding; nuclease activity; endonuclease activity
Process: metabolic process; macromolecule metabolic process; cellular macromolecule metabolic process; dna metabolic process; dna repair

References:
PMID 14702039, PMID 19608861, PMID 17081983, PMID 19596235, PMID 9485007, PMID 17289582, PMID 10447254, PMID 19595721, PMID 19596236, PMID 8887684, PMID 8797827, PMID 19595722, PMID 9580660, PMID 9579555, PMID 10479728, PMID 17183314